# CKM
Organism: Homo sapiens
Identifier: P06732
Protein name: Creatine kinase M-type

Regulation collected from pathway and interaction resources:
- Signalling regulators without a cited paper, each activates CKM: MEF2C, RAF1, TGFBR2 [Wang]
- TP53 (Cellular tumor antigen p53) induces transcription of CKM [DoRothEA-A, ExTRI, PAZAR, TRRUST, DoRothEA confidence A; PMID 12760745, 7488858, 7605578, 7969181, 8247545, 8389468, 8710368, 9136900, 9464547, 9571041, 9690516]
- MEF2A (Myocyte-specific enhancer factor 2A) induces transcription of CKM [ExTRI, TFactS; PMID 15930130, 20178747, 21797989, 2601707, 8206996, 8382608, 8993831]
- MEF2C (Myocyte-specific enhancer factor 2C) induces transcription of CKM [GOA, Pavlidis2021; PMID 15040454, 8668199]
- SRF (Serum response factor) induces transcription of CKM [ExTRI, NTNU.Curated; PMID 20404088, 8423791]
- KLF3 (Krueppel-like factor 3) induces transcription of CKM [ExTRI, NTNU.Curated, TRRUST; PMID 20404088]
- MSC (Musculin) represses transcription of CKM [GOA; PMID 9892671]
- WT1 (Wilms tumor protein) induces transcription of CKM [TRRUST, DoRothEA confidence D; PMID 8389468]
- YY1 (Transcriptional repressor protein YY1) induces transcription of CKM [ExTRI, NTNU.Curated; PMID 8423791]
- Binding partners, no direction known: ASB9 [HINT, HuRI, IntAct; PMID 33961781, 21516116, 25416956, 32296183]; CKB [HINT, HPRD, IntAct, SPIKE; PMID 33961781, 35271311, 9748661, 28514442, 16189514]; TRIM63 [HINT, HPRD, Lit-BM-17; PMID 15967462, 18157088, 18222470]

Intercellular roles and location: ecm, extracellular, intracellular